# Barrett esophagus
KEGG disease H01901
Category: Digestive system disease

Barrett esophagus (BE) is the premalignant lesion of esophageal adenocarcinoma (EAC) defined as specialized intestinal metaplasia (SIM) of the tubular esophagus. According to some studies, the incidence of the esophageal adenocarcinoma in patients with BE is of about 0.5% per year. The major pathogenetic factor in the development of BE is represented by the gastroesophageal reflux disease. BE is characterized by the replacement of the normal squamous epithelium with the columnar epithelium, when the healing of the lesion occurs. Because only a minority of patients (around 10-15%) with gastroesophageal reflux disease have BE, additional factors that play important roles in determining the development of BE must concur. Another frequent association with BE, is represented by nitrate, an increased age, Caucasian race, male sex and hiatal hernia. Recently, it has been reported that mutations in MSR1, ASCC1, and CTHRC1 are associated with this disease.

[Genes]
* MSR1 (macrophage scavenger receptor 1)
* CTHRC1 (collagen triple helix repeat containing 1)
* ASCC1 (activating signal cointegrator 1 complex subunit 1)

[Drugs]
* Porfimer sodium

[Classification]
* Human diseases in ICD-11 classification > 13 Diseases of the digestive system > Diseases of oesophagus > DA23  Columnar metaplastic epithelium of the oesophagus

[Comment]
* See also H01602 Gastroesophageal reflux disease (GERD) and H00017 Esophageal cancer.

[Cross-references]
* ICD-11: DA23
* MeSH: D001471
* OMIM: 614266

[References]
* Gilbert EW et al. Barrett's esophagus: a review of the literature. J Gastrointest Surg 15:708-18 (2011) doi:10.1007/s11605-011-1485-y
* Gindea C et al. Barrett esophagus: history, definition and etiopathogeny. J Med Life 7 Spec No. 3:23-30 (2014)
* Orloff M et al. Germline mutations in MSR1, ASCC1, and CTHRC1 in patients with Barrett esophagus and esophageal adenocarcinoma. JAMA 306:410-9 (2011) doi:10.1001/jama.2011.1029
